L-proline biosynthesis in Dehalococcoides mccartyi (strain ATCC BAA-2266 / KCTC 15142 / 195) (Dehalococcoides ethenogenes (strain 195))

Class: Amino-acid biosynthesis

Sub-pathway: L-glutamate 5-semialdehyde from L-glutamate
Step 1 of 2: Glutamate 5-kinase, gene proB (DET1282), UniProt Q3Z705, EC 2.7.2.11
  L-glutamate + ATP = L-glutamyl 5-phosphate + ADP [RHEA:14877]
  Location: Cytoplasm
  Evidence for the pathway: by sequence model
Step 2 of 2: Gamma-glutamyl phosphate reductase, gene proA (DET1288), UniProt Q3Z6Z9, EC 1.2.1.41
  L-glutamate 5-semialdehyde + phosphate + NADP(+) = L-glutamyl 5-phosphate + NADPH + H(+) [RHEA:19541]
  Location: Cytoplasm
  Evidence for the pathway: by sequence model
